Caption: There are many factors that can affect the Th17/Treg cell balance include Notch signalling pathway, TCR signalling pathway, costimulatory signalling pathway, metabolism, diet and the intestinal microflora
Paper: The correlation between the Th17/Treg cell balance and bone health. Lei Zhu, et al. Immun Ageing. 2020;17:30. PMC7557094, F2
Pathway figure: There are many factors that can affect the Th17/Treg cell balance include Notch signalling pathway, TCR signalling pathway, costimulatory signalling pathway, metabolism, diet and the intestinal microflora
